12,13-DHOA (cpd10526) in ModelSEED biochemistry

formula C18H33O4, charge -1, mass 313.0; SMILES CCCCCC(O)C(O)C/C=C\CCCCCCCC(=O)[O-]; InChIKey CQSLTKIXAJTQGA-FLIBITNWSA-M

Synonyms: (+/-)12,13-DHOA; (+/-)12,13-DiHOME; (9Z)-12,13-Dihydroxyoctadec-9-enoic acid; (9Z)-12,13-dihydroxyoctadec-9-enoate; (9Z)-12,13-dihydroxyoctadeca-9-enoate; (9Z)-12,13-dihydroxyoctadeca-9-enoic acid; (9Z)-12,13-dihydroxyoctadecaenoate; (9Z)-12,13-dihydroxyoctadecenoate

KEGG C14829; MetaCyc CPD-13086; ChEBI 84028

Formed in:
- H2O + 12(13)-EpOME <=> 12,13-DHOA (rxn04924, EC 3.3.2.-)
- H2O + Vernolic acid <=> 12,13-DHOA (rxn39788)
Consumed in:
- 2 NADPH + O2 + 12,13-DHOA => H2O + 2 NADP + 12,13,17-trihydroxyoctadeca-9-enoate (rxn22451)
- NADPH + O2 + H+ + 12,13-DHOA => H2O + NADP + 12,13,17-trihydroxyoctadeca-9-enoate (rxn41108)